Relations of Homo sapiens PCCA in HumanCyc, through Pathway Commons
Pathway Commons derived these pairs by rule from the database's reactions. Any PMIDs belong to those reactions, and may not test the pair.

PCCA catalyses a step that follows the step catalysed by ACAT1 [PMID 676035, 3460076, 5725512, 6765947, 8188292, 8434582 and 3 more]; ACAT2 [PMID 8434582]; ALDH6A1 [PMID 1527093, 3460076, 6765947, 8188292, 8434582, 10947204 and 2 more]; HADHB [PMID 3460076, 7639525, 8188292, 8434582, 9469587, 9819701 and 1 more]; SLC4A10 [PMID 8434582]; SLC4A5 [PMID 8434582, 11788353]; SLC4A8 [PMID 8434582, 11133997].
PCCA catalyses a step that precedes the step catalysed by ECHDC1 [PMID 8434582, 22016388].